Pathway: L-valine biosynthesis
Organism: Paramagnetospirillum magneticum (strain ATCC 700264 / AMB-1) (Magnetospirillum magneticum)

Class: Amino-acid biosynthesis

Sub-pathway: L-valine from pyruvate
Step 2 of 4: Ketol-acid reductoisomerase (NADP(+)), gene ilvC (amb3509), UniProt Q2W1G2, EC 1.1.1.86
  (2R)-2,3-dihydroxy-3-methylbutanoate + NADP(+) = (2S)-2-acetolactate + NADPH + H(+) [RHEA:22068]
  (2R,3R)-2,3-dihydroxy-3-methylpentanoate + NADP(+) = (S)-2-ethyl-2-hydroxy-3-oxobutanoate + NADPH + H(+) [RHEA:13493]
  Cofactors: Mg(2+)
  Evidence for the pathway: by sequence model
Step 3 of 4: Dihydroxy-acid dehydratase, gene ilvD (amb2536), UniProt Q2W485, EC 4.2.1.9
  (2R)-2,3-dihydroxy-3-methylbutanoate => 3-methyl-2-oxobutanoate + H2O [RHEA:24809]
  (2R,3R)-2,3-dihydroxy-3-methylpentanoate => (S)-3-methyl-2-oxopentanoate + H2O [RHEA:27694]
  Cofactors: [2Fe-2S] cluster, Mg(2+)
  Function: Functions in the biosynthesis of branched-chain amino acids. Catalyzes the dehydration of (2R,3R)-2,3-dihydroxy-3-methylpentanoate (2,3-dihydroxy-3-methylvalerate) into 2-oxo-3-methylpentanoate (2-oxo-3-methylvalerate) and of (2R)-2,3-dihydroxy-3-methylbutanoate (2,3-dihydroxyisovalerate) into 2-oxo-3-methylbutanoate (2-oxoisovalerate), the penultimate precursor to L-isoleucine and L-valine, respectively.
  Evidence for the pathway: by sequence model
